YGK3 (SGD:S000005488)
Organism: Saccharomyces cerevisiae S288C
Type: Gene Ontology causal activity model

Annotated activities:
- YGK3 acts in proteolysis [mutant phenotype: PMID 10958669]
- YGK3 has protein kinase activity [high throughput direct assay: PMID 16319894]
- YGK3 has protein serine/threonine kinase activity [mutant phenotype: PMID 10958669]
Other statements:
- YGK3 has no recorded location [no data found: GO_REF:0000015]